Reaction: NADH + Unknown = erythritol + NAD(+)
Not balanced or not checked.
Compounds:
- NADH (MNXM10; chebi:57945), C21H27N7O14P2, charge -2, SMILES NC(=O)C1=CN([C@@H]2O[C@H](COP(=O)([O-])OP(=O)([O-])OC[C@H]3O[C@@H](N4C=NC5=C4N=CN=C5N)[C@H](O)[C@@H]3O)[C@@H](O)[C@H]2O)C=CC1
- Unknown (MNXM1104963; sabiorkM:7)
- erythritol (MNXM1371602; chebi:17113), C4H10O4, charge 0, SMILES OC[C@@H](O)[C@@H](O)CO
- NAD(+) (MNXM8; chebi:57540), C21H26N7O14P2, charge -1, SMILES NC(=O)C1=CC=C[N+]([C@@H]2O[C@H](COP(=O)([O-])OP(=O)([O-])OC[C@H]3O[C@@H](N4C=NC5=C4N=CN=C5N)[C@H](O)[C@@H]3O)[C@@H](O)[C@H]2O)=C1

The same reaction in each source database:
- SABIO-RK: NAD+ + Erythritol = Unknown + NADH + H+

Names: L-iditol 2-dehydrogenase
EC numbers: 1.1.1.14 (L-iditol 2-dehydrogenase)
Source identifiers: SABIO-RK 14785
MetaNetX MNXR172609
